A KEGG ortholog group

[Functional classification]
- KEGG Orthology (KO) > Not Included in Pathway or Brite > Poorly characterized > Function unknown

The ortholog described above: uncharacterized protein
KEGG ortholog K09003

[Cross-references]
- COG: COG1415
